Curated chemical-gene interactions, Comparative Toxicogenomics Database (part 28 of 28)
Organism: Homo sapiens

- [the compound affects purine nucleotide metabolic process] which results in decreased abundance of NADP, in Kidney Tubules, Proximal, Epithelial Cells, Cell Line, Transformed (PMID 35100813)
- MIOX protein promotes the reaction [[the compound affects purine nucleotide metabolic process] which results in decreased abundance of NADP], in Kidney Tubules, Proximal, Epithelial Cells, Cell Line, Transformed (PMID 35100813)
- 7-methyl-5-(1-((3-(trifluoromethyl)phenyl)acetyl)-2,3-dihydro-1H-indol-5-yl)-7H-pyrrolo(2,3-d)pyrimidin-4-amine inhibits the reaction [[the compound Chloride results in increased abundance of the compound] which results in increased pyroptosis], in Neurons, Cell Line, Tumor (PMID 37300869)
- Acetylcysteine inhibits the reaction [[the compound Chloride results in increased abundance of the compound] which results in increased pyroptosis], in Neurons, Cell Line, Tumor (PMID 37300869)
- [the compound Chloride results in increased abundance of the compound] which results in increased pyroptosis, in Neurons, Cell Line, Tumor (PMID 37300869)
- acetovanillone inhibits the reaction [the compound results in increased reactive oxygen species biosynthetic process], in Urinary Bladder, Epithelial Cells, Cell Line, Tumor (PMID 26514923)
- Acetylcysteine inhibits the reaction [the compound results in increased reactive oxygen species biosynthetic process], in Urinary Bladder, Epithelial Cells, Cell Line, Tumor (PMID 26514923)
- Acetylcysteine inhibits the reaction [the compound results in increased reactive oxygen species biosynthetic process], in Lung, Cell Line (PMID 27071802)
- [[the compound Chloride results in increased abundance of the compound] which results in increased reactive oxygen species biosynthetic process] which results in increased abundance of Reactive Oxygen Species, in Monocytes, Cell Line (PMID 30359721)
- the compound results in increased reactive oxygen species biosynthetic process, in Urinary Bladder, Epithelial Cells, Cell Line, Tumor (PMID 26514923)
- the compound results in increased reactive oxygen species biosynthetic process, in Lung, Cell Line (PMID 27071802)
- diphenyleneiodonium inhibits the reaction [the compound results in increased reactive oxygen species biosynthetic process], in Urinary Bladder, Epithelial Cells, Cell Line, Tumor (PMID 26514923)
- Acetylcysteine affects the reaction [[[the compound Chloride results in increased abundance of the compound] which affects reactive oxygen species metabolic process] which results in increased abundance of Reactive Oxygen Species], in Caco-2 Cells, Intracellular Space (PMID 31860779)
- Acetylcysteine inhibits the reaction [[[the compound Chloride results in increased abundance of the compound] which affects reactive oxygen species metabolic process] which results in increased abundance of Reactive Oxygen Species], in PC-3 Cells (PMID 34687772)
- Acetylcysteine inhibits the reaction [[[the compound Chloride results in increased abundance of the compound] which affects reactive oxygen species metabolic process] which results in increased abundance of Reactive Oxygen Species], in Neurons, Cell Line, Tumor, Intracellular Space (PMID 37300869)
- Acetylcysteine inhibits the reaction [[[the compound Chloride results in increased abundance of the compound] which affects reactive oxygen species metabolic process] which results in increased abundance of Reactive Oxygen Species], in Hep G2 Cells, Intracellular Space (PMID 37300854)
- Acetylcysteine inhibits the reaction [the compound results in increased reactive oxygen species metabolic process], in Blood, Leukocytes, Mononuclear (PMID 8123758)
- Asian ginseng inhibits the reaction [[[cadmium sulfate results in increased abundance of the compound] which results in increased reactive oxygen species metabolic process] which results in increased abundance of Reactive Oxygen Species], in A549 Cells (PMID 36090678)
- the compound affects reactive oxygen species metabolic process, in Placenta, Cell Line (PMID 33559965)
- [the compound affects reactive oxygen species metabolic process] which results in increased abundance of Reactive Oxygen Species, in Placenta, Cell Line (PMID 33559965)
- [[the compound Chloride results in increased abundance of the compound] co-treated with [Mercuric Chloride results in increased abundance of Mercury]] promotes the reaction [[[sodium arsenite results in increased abundance of Arsenic] which affects reactive oxygen species metabolic process] which results in decreased abundance of Reactive Oxygen Species], in Hep G2 Cells, Intracellular Space (PMID 33497711)
- [the compound Chloride results in increased abundance of the compound] inhibits the reaction [[myxothiazol results in increased reactive oxygen species metabolic process] which results in increased abundance of Reactive Oxygen Species], in Kidney Tubules, Proximal, Cell Line, Transformed, Mitochondria (PMID 35413622)
- [the compound Chloride results in increased abundance of the compound] which affects reactive oxygen species metabolic process, in HeLa Cells (PMID 32142837)
- [the compound Chloride results in increased abundance of the compound] which affects reactive oxygen species metabolic process, in Fibroblasts, Cell Line, Transformed (PMID 32142837)
- [the compound Chloride results in increased abundance of the compound] which affects reactive oxygen species metabolic process, in Caco-2 Cells, Intracellular Space (PMID 31860779)
- [the compound Chloride results in increased abundance of the compound] which affects reactive oxygen species metabolic process, in Hep G2 Cells, Intracellular Space (PMID 33497711)
- [the compound Chloride results in increased abundance of the compound] which affects reactive oxygen species metabolic process, in Kidney Tubules, Proximal, Epithelial Cells, Cell Line, Transformed, Intracellular Space (PMID 34510229)
- [the compound Chloride results in increased abundance of the compound] which affects reactive oxygen species metabolic process, in PC-3 Cells (PMID 34687772)
- [the compound Chloride results in increased abundance of the compound] which affects reactive oxygen species metabolic process, in Hepatocytes, Cell Line, Transformed (PMID 36602393)
- [the compound Chloride results in increased abundance of the compound] which affects reactive oxygen species metabolic process, in Hep G2 Cells (PMID 36602393, 37300854)
- [the compound Chloride results in increased abundance of the compound] which affects reactive oxygen species metabolic process, in THP-1 Cells, Mitochondria (PMID 32917723)
- [the compound Chloride results in increased abundance of the compound] which affects reactive oxygen species metabolic process, in Neurons, Cell Line, Tumor, Intracellular Space (PMID 37300869)
- [[the compound Chloride results in increased abundance of the compound] which affects reactive oxygen species metabolic process] which results in decreased abundance of Reactive Oxygen Species, in Hep G2 Cells, Intracellular Space (PMID 33497711)
- [[the compound Chloride results in increased abundance of the compound] which affects reactive oxygen species metabolic process] which results in increased abundance of Hydrogen Peroxide, in THP-1 Cells, Mitochondria (PMID 32917723)
- [[the compound Chloride results in increased abundance of the compound] which affects reactive oxygen species metabolic process] which results in increased abundance of Reactive Oxygen Species, in HeLa Cells (PMID 32142837)
- [[the compound Chloride results in increased abundance of the compound] which affects reactive oxygen species metabolic process] which results in increased abundance of Reactive Oxygen Species, in Fibroblasts, Cell Line, Transformed (PMID 32142837)
- [[the compound Chloride results in increased abundance of the compound] which affects reactive oxygen species metabolic process] which results in increased abundance of Reactive Oxygen Species, in Caco-2 Cells, Intracellular Space (PMID 31860779)
- [[the compound Chloride results in increased abundance of the compound] which affects reactive oxygen species metabolic process] which results in increased abundance of Reactive Oxygen Species, in Kidney Tubules, Proximal, Epithelial Cells, Cell Line, Transformed, Intracellular Space (PMID 34510229)
- [[the compound Chloride results in increased abundance of the compound] which affects reactive oxygen species metabolic process] which results in increased abundance of Reactive Oxygen Species, in PC-3 Cells (PMID 34687772)
- [[the compound Chloride results in increased abundance of the compound] which affects reactive oxygen species metabolic process] which results in increased abundance of Reactive Oxygen Species, in Hepatocytes, Cell Line, Transformed (PMID 36602393)
- [[the compound Chloride results in increased abundance of the compound] which affects reactive oxygen species metabolic process] which results in increased abundance of Reactive Oxygen Species, in Hep G2 Cells (PMID 36602393)
- [[the compound Chloride results in increased abundance of the compound] which affects reactive oxygen species metabolic process] which results in increased abundance of Reactive Oxygen Species, in Neurons, Cell Line, Tumor, Intracellular Space (PMID 37300869)
- [[the compound Chloride results in increased abundance of the compound] which affects reactive oxygen species metabolic process] which results in increased abundance of Reactive Oxygen Species, in Hep G2 Cells, Intracellular Space (PMID 37300854)
- [[the compound Chloride results in increased abundance of the compound] which co-treated with Palmitic Acid] results in increased reactive oxygen species metabolic process, in Hep G2 Cells (PMID 39296152)
- [[[the compound Chloride results in increased abundance of the compound] which co-treated with Palmitic Acid] results in increased reactive oxygen species metabolic process] which results in increased abundance of Reactive Oxygen Species, in Hep G2 Cells (PMID 39296152)
- [the compound Chloride results in increased abundance of the compound] which results in increased reactive oxygen species metabolic process, in THP-1 Cells, Macrophages, Mitochondria (PMID 26370970)
- [the compound Chloride results in increased abundance of the compound] which results in increased reactive oxygen species metabolic process, in Kidney Tubules, Proximal, Cell Line, Transformed, Mitochondria (PMID 35413622)
- [[the compound Chloride results in increased abundance of the compound] which results in increased reactive oxygen species metabolic process] which results in increased abundance of Reactive Oxygen Species, in THP-1 Cells, Macrophages, Mitochondria (PMID 26370970)
- [[the compound Chloride results in increased abundance of the compound] which results in increased reactive oxygen species metabolic process] which results in increased abundance of Reactive Oxygen Species, in Kidney Tubules, Proximal, Cell Line, Transformed, Mitochondria (PMID 35413622)
- the compound results in increased reactive oxygen species metabolic process, in Neurons, Cell Line, Tumor (PMID 23339468)
- the compound results in increased reactive oxygen species metabolic process, in Blood, Leukocytes, Mononuclear (PMID 8123758)
- the compound results in increased reactive oxygen species metabolic process, in Embryonic Stem Cells, Myocytes, Cardiac, Cells, Cultured (PMID 29993192)
- the compound results in increased reactive oxygen species metabolic process, in Kidney Tubules, Proximal, Epithelial Cells, Cell Line, Transformed (PMID 35100813)
- the compound results in increased reactive oxygen species metabolic process, in Granulosa Cells, Cell Line, Tumor, Mitochondria (PMID 38290317)
- the compound results in increased reactive oxygen species metabolic process, in Blood, Cells, Cultured, Intracellular Space (PMID 28595784)
- the compound results in increased reactive oxygen species metabolic process, in Caco-2 Cells (PMID 32711312)
- [the compound results in increased reactive oxygen species metabolic process] which results in increased abundance of Reactive Oxygen Species, in Embryonic Stem Cells, Myocytes, Cardiac, Cells, Cultured (PMID 29993192)
- [the compound results in increased reactive oxygen species metabolic process] which results in increased abundance of Reactive Oxygen Species, in Kidney Tubules, Proximal, Epithelial Cells, Cell Line, Transformed (PMID 35100813)
- [the compound results in increased reactive oxygen species metabolic process] which results in increased abundance of Reactive Oxygen Species, in Granulosa Cells, Cell Line, Tumor, Mitochondria (PMID 38290317)
- [the compound results in increased reactive oxygen species metabolic process] which results in increased abundance of Reactive Oxygen Species, in Blood, Cells, Cultured, Intracellular Space (PMID 28595784)
- [the compound results in increased reactive oxygen species metabolic process] which results in increased abundance of Reactive Oxygen Species, in Caco-2 Cells (PMID 32711312)
- [cadmium sulfate results in increased abundance of the compound] which results in increased reactive oxygen species metabolic process, in A549 Cells (PMID 36090678)
- [[cadmium sulfate results in increased abundance of the compound] which results in increased reactive oxygen species metabolic process] which results in increased abundance of Reactive Oxygen Species, in A549 Cells (PMID 36090678)
- Catechin inhibits the reaction [[the compound results in increased reactive oxygen species metabolic process] which results in increased abundance of Reactive Oxygen Species], in Embryonic Stem Cells, Myocytes, Cardiac, Cells, Cultured (PMID 29993192)
- MIOX protein promotes the reaction [[the compound results in increased reactive oxygen species metabolic process] which results in increased abundance of Reactive Oxygen Species], in Kidney Tubules, Proximal, Epithelial Cells, Cell Line, Transformed (PMID 35100813)
- MT3 protein inhibits the reaction [[the compound affects reactive oxygen species metabolic process] which results in increased abundance of Reactive Oxygen Species], in Body Regions (PMID 36918407)
- myxothiazol promotes the reaction [[[the compound Chloride results in increased abundance of the compound] which results in increased reactive oxygen species metabolic process] which results in increased abundance of Reactive Oxygen Species], in Kidney Tubules, Proximal, Cell Line, Transformed, Mitochondria (PMID 35413622)
- PPARG protein inhibits the reaction [[[the compound Chloride results in increased abundance of the compound] which affects reactive oxygen species metabolic process] which results in increased abundance of Hydrogen Peroxide], in THP-1 Cells, Mitochondria (PMID 32917723)
- the compound affects regulation of blood pressure, in Cardiovascular System (PMID 30477816)
- [the compound co-treated with Lead] results in increased regulation of excretion, in Urine (PMID 23806787)
- the compound affects regulation of gene expression by genomic imprinting, in Placenta (PMID 31082282)
- Acetylcysteine inhibits the reaction [the compound affects regulation of hypoxia-inducible factor-1alpha signaling pathway], in Trophoblasts, Cell Line, Tumor (PMID 29408318)
- the compound affects regulation of hypoxia-inducible factor-1alpha signaling pathway, in Trophoblasts, Cell Line, Tumor (PMID 29408318)
- benzyloxycarbonyl-valyl-alanyl-aspartic acid analog inhibits the reaction [the compound affects regulation of mitochondrial membrane potential], in U937 Cells (PMID 10970901)
- the compound affects regulation of mitochondrial membrane potential, in Hep G2 Cells, Mitochondria (PMID 25159133)
- the compound affects regulation of mitochondrial membrane potential, in U937 Cells (PMID 10970901)
- the compound affects regulation of mitochondrial membrane potential, in HEK293 Cells (PMID 21787653)
- the compound affects regulation of mitochondrial membrane potential, in Placenta, Cell Line, Mitochondria (PMID 33559965)
- the compound affects regulation of mitochondrial membrane potential, in Granulosa Cells, Cell Line, Tumor, Mitochondria (PMID 38290317)
- the compound affects regulation of mitochondrial membrane potential, in Blood, Cells, Cultured, Mitochondria (PMID 28595784)
- the compound affects regulation of mitochondrial membrane potential, in Mesenchymal Stem Cells, Mitochondria (PMID 31035011)
- [the compound Chloride results in increased abundance of the compound] promotes the reaction [Palmitic Acid affects regulation of mitochondrial membrane potential], in Hep G2 Cells, Mitochondria (PMID 39296152)
- [the compound Chloride results in increased abundance of the compound] which affects regulation of mitochondrial membrane potential, in HeLa Cells, Mitochondria (PMID 32142837)
- [the compound Chloride results in increased abundance of the compound] which affects regulation of mitochondrial membrane potential, in Fibroblasts, Cell Line, Transformed, Mitochondria (PMID 32142837)
- [the compound Chloride results in increased abundance of the compound] which affects regulation of mitochondrial membrane potential, in THP-1 Cells, Macrophages, Mitochondria (PMID 26370970)
- [the compound Chloride results in increased abundance of the compound] which affects regulation of mitochondrial membrane potential, in Hep G2 Cells, Mitochondria (PMID 39296152)
- [the compound Chloride results in increased abundance of the compound] which affects regulation of mitochondrial membrane potential, in Kidney Tubules, Proximal, Cell Line, Transformed, Mitochondria (PMID 35413622)
- calpain inhibitor 2 affects the reaction [the compound affects regulation of mitochondrial membrane potential], in U937 Cells (PMID 10970901)
- GSTP1 protein inhibits the reaction [the compound affects regulation of mitochondrial membrane potential], in HEK293 Cells (PMID 21787653)
- Melatonin inhibits the reaction [the compound affects regulation of mitochondrial membrane potential], in Hep G2 Cells, Mitochondria (PMID 25159133)
- sulforaphane inhibits the reaction [the compound affects regulation of mitochondrial membrane potential], in Mesenchymal Stem Cells, Mitochondria (PMID 31035011)
- the compound affects regulation of response to oxidative stress, in Prostate (PMID 23479318)
- Acetylcysteine inhibits the reaction [the compound affects regulation of transforming growth factor beta receptor signaling pathway], in Trophoblasts, Cell Line, Tumor (PMID 29408318)
- the compound affects regulation of transforming growth factor beta receptor signaling pathway, in Trophoblasts, Cell Line, Tumor (PMID 29408318)
- TNF gene SNP affects the reaction [[Elements results in increased abundance of the compound] which affects regulation of tumor necrosis factor production], in Serum (PMID 31652851)
- the compound results in increased release of cytochrome c from mitochondria, in HEK293 Cells (PMID 21787653)
- GSTP1 protein inhibits the reaction [the compound results in increased release of cytochrome c from mitochondria], in HEK293 Cells (PMID 21787653)
- [Lead co-treated with the compound co-treated with Mercury co-treated with Copper co-treated with Zinc co-treated with Manganese co-treated with Chromium co-treated with Nickel] results in increased release of cytochrome c from mitochondria, in Hepatocytes, Cell Line, Mitochondria (PMID 29115570)
- Luteolin affects the reaction [[Lead co-treated with the compound co-treated with Mercury co-treated with Copper co-treated with Zinc co-treated with Manganese co-treated with Chromium co-treated with Nickel] results in increased release of cytochrome c from mitochondria], in Hepatocytes, Cell Line, Mitochondria (PMID 29115570)
- the compound affects renal filtration, in Blood (PMID 25424620)
- the compound affects renal system process, in Kidney (PMID 16263522, 16581550, 20836141)
- the compound affects renal system process, in Kidney Tubules (PMID 25536107)
- the compound results in decreased renal system process, in Kidney (PMID 22027495, 33036323)
- [Tobacco Smoke Pollution affects response to lead ion] which results in increased abundance of the compound, in Blood (PMID 19938001)
- the compound affects response to oxidative stress, in Liver, Cell Line (PMID 23578882)
- the compound affects response to oxidative stress, in Hep G2 Cells (PMID 23578882)
- the compound affects response to oxidative stress, in Urine (PMID 30529889)
- the compound affects response to stress, in Skin, Cell Line, Tumor (PMID 3667605)
- the compound results in increased RNA methylation, in HCT116 Cells (PMID 34488496)
- the compound results in increased RNA methylation, in Colon, Cell Line, Tumor (PMID 34488496)
- [the compound results in increased RNA methylation] which results in increased abundance of N-methyladenosine, in HCT116 Cells (PMID 34488496)
- [the compound results in increased RNA methylation] which results in increased abundance of N-methyladenosine, in Colon, Cell Line, Tumor (PMID 34488496)
- Resveratrol inhibits the reaction [[the compound results in increased RNA methylation] which results in increased abundance of N-methyladenosine], in HCT116 Cells (PMID 34488496)
- Resveratrol inhibits the reaction [[the compound results in increased RNA methylation] which results in increased abundance of N-methyladenosine], in Colon, Cell Line, Tumor (PMID 34488496)
- the compound results in decreased sarcomere organization, in Embryonic Stem Cells, Myocytes, Cardiac, Cells, Cultured (PMID 29993192)
- BMP4 protein inhibits the reaction [[the compound Chloride results in increased abundance of the compound] which results in decreased SMAD protein complex assembly], in Bone Marrow, Mesenchymal Stem Cells, Cells, Cultured (PMID 36453845)
- [the compound Chloride results in increased abundance of the compound] which results in decreased SMAD protein complex assembly, in Bone Marrow, Mesenchymal Stem Cells, Cells, Cultured (PMID 36453845)
- the compound affects sodium channel activity, in Embryonic Stem Cells, Myocytes, Cardiac, Cells, Cultured (PMID 29993192)
- the compound results in decreased spermatogenesis, in Semen, Spermatozoa (PMID 32976933)
- the compound results in decreased succinate dehydrogenase (ubiquinone) activity, in Granulosa Cells, Cell Line, Tumor, Mitochondria (PMID 38290317)
- [the compound Chloride results in increased abundance of the compound] which results in decreased superoxide dismutase activity, in Kidney Tubules, Proximal, Cell Line, Transformed (PMID 35413622)
- the compound results in increased superoxide dismutase activity, in Placenta, Cell Line (PMID 33559965)
- [cadmium sulfate results in increased abundance of the compound] which results in decreased superoxide dismutase activity, in Bronchi, Epithelial Cells, Cell Line, Transformed, Intracellular Space (PMID 39725363)
- MT3 protein inhibits the reaction [the compound results in decreased superoxide dismutase activity], in Body Regions (PMID 36918407)
- the compound results in decreased telomere maintenance, in Fetal Blood (PMID 30722777)
- 1,2-bis(2-aminophenoxy)ethane N,N,N',N'-tetraacetic acid acetoxymethyl ester inhibits the reaction [[[the compound Chloride results in increased abundance of the compound] which affects triglyceride metabolic process] which results in increased abundance of and results in increased secretion of Triglycerides], in Hep G2 Cells (PMID 34516972)
- 2-aminoethoxydiphenyl borate inhibits the reaction [[[the compound Chloride results in increased abundance of the compound] which affects triglyceride metabolic process] which results in increased abundance of and results in increased secretion of Triglycerides], in Hep G2 Cells (PMID 34516972)
- benzyloxycarbonylleucyl-leucyl-leucine aldehyde promotes the reaction [[[the compound Chloride results in increased abundance of the compound] which affects triglyceride metabolic process] which results in increased secretion of Triglycerides], in Hep G2 Cells (PMID 34516972)
- [the compound Chloride results in increased abundance of the compound] which affects triglyceride metabolic process, in Hep G2 Cells (PMID 34516972)
- [[the compound Chloride results in increased abundance of the compound] which affects triglyceride metabolic process] which results in increased abundance of and results in increased secretion of Triglycerides, in Hep G2 Cells (PMID 34516972)
- CDN1163 inhibits the reaction [[[the compound Chloride results in increased abundance of the compound] which affects triglyceride metabolic process] which results in increased abundance of and results in increased secretion of Triglycerides], in Hep G2 Cells (PMID 34516972)
- Chloroquine promotes the reaction [[[the compound Chloride results in increased abundance of the compound] which affects triglyceride metabolic process] which results in increased secretion of Triglycerides], in Hep G2 Cells (PMID 34516972)
- MTTP protein affects the reaction [[[the compound Chloride results in increased abundance of the compound] which affects triglyceride metabolic process] which results in increased abundance of and results in increased secretion of Triglycerides], in Hep G2 Cells (PMID 34516972)
- [the compound Chloride results in increased abundance of the compound] which results in decreased ubiquinol-cytochrome-c reductase activity, in Kidney Tubules, Proximal, Cell Line, Transformed, Mitochondria (PMID 35413622)
- the compound results in decreased ubiquinol-cytochrome-c reductase activity, in Granulosa Cells, Cell Line, Tumor, Mitochondria (PMID 38290317)
- the compound results in increased vacuole organization, in Placenta, Cell Line, Vacuoles (PMID 33559965)
- the compound results in decreased visual perception, in Eye (PMID 31666078)
- 3-methyladenine inhibits the reaction [[the compound Chloride results in increased abundance of the compound] which results in increased wound healing, spreading of cells], in A549 Cells (PMID 36336208)
- 3-methyladenine inhibits the reaction [[the compound Chloride results in increased abundance of the compound] which results in increased wound healing, spreading of cells], in Embryo, Mammalian, Lung, Fibroblasts, Cell Line (PMID 36336208)
- ATG5 protein affects the reaction [[the compound Chloride results in increased abundance of the compound] which results in increased wound healing, spreading of cells], in Tongue, Epithelial Cells, Cell Line, Tumor (PMID 31319114)
- [the compound Chloride results in increased abundance of the compound] which results in increased wound healing, spreading of cells, in Tongue, Epithelial Cells, Cell Line, Tumor (PMID 31319114)
- [the compound Chloride results in increased abundance of the compound] which results in increased wound healing, spreading of cells, in A549 Cells (PMID 34481905, 36336208)
- [the compound Chloride results in increased abundance of the compound] which results in increased wound healing, spreading of cells, in Embryo, Mammalian, Lung, Fibroblasts, Cell Line (PMID 36336208)
- the compound results in increased wound healing, spreading of cells, in Breast, Epithelial Cells, Cell Line (PMID 32080757)
- the compound results in increased wound healing, spreading of cells, in Bronchi, Epithelial Cells, Cell Line, Transformed (PMID 27186882)
- Deoxyglucose inhibits the reaction [[the compound Chloride results in increased abundance of the compound] which results in increased wound healing, spreading of cells], in A549 Cells (PMID 34481905)
- TRPM7 protein affects the reaction [the compound results in increased wound healing, spreading of cells], in Breast, Epithelial Cells, Cell Line (PMID 32080757)
- the compound results in decreased zinc ion homeostasis, in Fetal Blood (PMID 21328412)
- [the compound results in decreased zinc ion homeostasis] which results in decreased abundance of Zinc, in Fetal Blood (PMID 21328412)

Compound: Cadmium (MeSH D002104)
